GMP biosynthesis in Cupriavidus necator (strain ATCC 17699 / DSM 428 / KCTC 22496 / NCIMB 10442 / H16 / Stanier 337) (Ralstonia eutropha)

Class: Purine metabolism

Sub-pathway: GMP from XMP (L-Gln route)
Step 1 of 1: GMP synthase [glutamine-hydrolyzing], gene guaA (H16_A2028), UniProt Q0KA43, EC 6.3.5.2
  XMP + L-glutamine + ATP + H2O = GMP + L-glutamate + AMP + diphosphate + 2 H(+) [RHEA:11680]
  Evidence for the pathway: by sequence model
